Cholesterol metabolism, lipid rafts and cellular prion propagation
Cholesterol Balance in Prion Diseases and Alzheimer’s Disease. Samia Hannaoui, et al. Viruses. 2014 Nov;6(11):4505-4535. PMC4246236, F1

Cholesterol metabolism, lipid rafts and cellular prion propagation. (I) Cellular cholesterol, an essential component of lipid rafts, is synthesized from cholesterol precursors, with HMGCR as the rate limiting enzyme in the ER membrane; (II) Synthesized Cholesterol is secreted in an ABCA1 dependent process to form lipoprotein particles, or it is incorporated into membranes of the secretory pathway, where lipid rafts are assembled in the trans-Golgi network; (III) Uptake of extracellular cholesterol is mediated by ApoE/HDL interaction with the LDL-receptor. Cholesterol dissociates from the lipoprotein, is de-esterified and exported from late endosomes in a NPC protein dependent manner. It is then either transported to the plasma membrane or adds to the regulatory pool which prevents cleavage and nuclear translocation of SREBP. Once the capacity of cells to absorb cholesterol is exceeded, cholesterol is, in a small part, esterified by ACAT and accumulated as cytosolic lipid droplets (IV); The major pool of excess cholesterol is hydroxylated by CYP46 and converted to 24S-hydroxycholesterol, crosses the BBB and diffuses into the blood circulation (V). The red dotted lines represent examples for interference in cholesterol metabolism that resulted in a reduction or clearance of cellular PrPSc accumulation.

Possible Homo sapiens genes, matched automatically to the figure's text: APOE, NPC1, HMGCR, ABCA1
